MAPK8IP3 mutation
KEGG variant 23162v1, Homo sapiens
Type: Loss of function
Gene: MAPK8IP3  C-Jun-amino-terminal kinase-interacting protein 3 isoform 1

[Variations]
mutation; OmimVar: 605431

[Networks]
Cytoskeleton in neurons (nt06541)

[Diseases]
Neurodevelopmental disorder with or without variable brain abnormalities (H02862)

[References]
Platzer K et al. De Novo Variants in MAPK8IP3 Cause Intellectual Disability with Variable Brain Anomalies. Am J Hum Genet 104:203-212 (2019) doi:10.1016/j.ajhg.2018.12.008
